UMP biosynthesis via de novo pathway in Metallosphaera sedula (strain ATCC 51363 / DSM 5348 / JCM 9185 / NBRC 15509 / TH2)

Class: Pyrimidine metabolism

Sub-pathway: (S)-dihydroorotate from bicarbonate
Step 1 of 3: Carbamoyl phosphate synthase small chain, gene carA (Msed_1989), UniProt A4YI77, EC 6.3.5.5
  hydrogencarbonate + L-glutamine + 2 ATP + H2O = carbamoyl phosphate + L-glutamate + 2 ADP + phosphate + 2 H(+) [RHEA:18633]
  L-glutamine + H2O = L-glutamate + NH4(+) [RHEA:15889]
  Evidence for the pathway: by sequence model
Step 2 of 3: Aspartate carbamoyltransferase catalytic subunit, gene pyrB (Msed_1964), UniProt A4YI52, EC 2.1.3.2
  carbamoyl phosphate + L-aspartate = N-carbamoyl-L-aspartate + phosphate + H(+) [RHEA:20013]
  Evidence for the pathway: by sequence model
